Organism: Homo sapiens
Source: PhosphoSitePlus regulatory sites

Modified sites with a known effect (2):
- S247 phosphorylation: PASCPLDsDLSEDED | function: molecular association, regulation | note: phosphorylation reduced its ability to bind ubiquitylated clients, and chaperone activity | PMID 28031292
- S250 phosphorylation: CPLDSDLsEDEDLQL | function: molecular association, regulation | note: phosphorylation reduced its ability to bind ubiquitylated clients, and chaperone activity | PMID 28031292

Protein: DNAJB2 (DnaJ heat shock protein family (Hsp40) member B2)
Protein type: Chaperone
UniProt: P25686
